Glutathione
Aquarana catesbeiana, Comparative Toxicogenomics Database, MeSH D005978

Effects on cell and tissue processes:
- [cyanoginosin LR affects glutathione metabolic process] which affects the abundance of Glutathione, in Intestines (PMID 34863901)
